(2S,4S)-ketoconazole
Type: synthetic organic

Targets:
- CYP11A1 [CYP11A1] (inhibitor, inhibition; pIC50 5.9; human; PMID 1495014)
- CYP11B1 [CYP11B1] (inhibitor, inhibition; pIC50 6.9; human; PMID 1495014)
- CYP19A1 [CYP19A1] (inhibitor, inhibition; pIC50 5.4; human; PMID 1495014)
- CYP21A2 (inhibitor, inhibition; pIC50 5.4; rat; PMID 1495014)
- CYP7A1 [CYP7A1] (inhibitor, inhibition; pIC50 9.7; human; PMID 1495014)